MNXR191634: reaction in the MetaNetX namespace

Reaction: 6-hydroxypseudooxynicotine (MNXM1412) + O2 (MNXM735438) + H2O (WATER) = 4-(6-hydroxy-pyridin-3-yl)-4-oxobutanal (MNXM147815) + methylamine (MNXM255) + H2O2 (MNXM732620)
Mass and charge balanced.
EC numbers: 1.4.3.M1

The same reaction in each source database:
- ModelSEED rxn41818: H2O + O2 + 6-Hydroxypseudooxynicotine = H2O2 + Methanamine + 4-(6-hydroxy-pyridin-3-yl)-4-oxobutanal
